MNXR158800: Steryl-Ester Acylhydrolase

Reaction: H(+) + cholesterol + (7Z,10Z,13Z,16Z,19Z)-docosapentaenoate = cholesteryl (7Z,10Z,13Z,16Z,19Z)-docosapentaenoate + H2O
Mass and charge balanced.
Compounds:
- H(+) (MNXM1; mnx:PROTON), H, charge 1, SMILES [H+]
- cholesterol (MNXM726122; chebi:16113), C27H46O, charge 0, SMILES CC(C)CCC[C@@H](C)[C@H]1CC[C@H]2[C@@H]3CC=C4C[C@@H](O)CC[C@]4(C)[C@H]3CC[C@]12C
- (7Z,10Z,13Z,16Z,19Z)-docosapentaenoate (MNXM726718; chebi:77224), C22H33O2, charge -1, SMILES CC/C=C\C/C=C\C/C=C\C/C=C\C/C=C\CCCCCC(=O)[O-]
- cholesteryl (7Z,10Z,13Z,16Z,19Z)-docosapentaenoate (MNXM35584; chebi:73910), C49H78O2, charge 0, SMILES CC/C=C\C/C=C\C/C=C\C/C=C\C/C=C\CCCCCC(=O)O[C@H]1CC[C@@]2(C)C(=CC[C@H]3[C@@H]4CC[C@H]([C@H](C)CCCC(C)C)[C@@]4(C)CC[C@@H]32)C1
- H2O (WATER; mnx:WATER), H2O, charge 0, SMILES [H]O[H]

The same reaction in each source database:
- BiGG HMR_3724 (Steryl-Ester Acylhydrolase): H+ + Chsterol c + Clupanodonic acid = H2O H2O + Cholest-5-En-3Beta-Yl (7Z,10Z,13Z,16Z,19Z-Docosapentaenoate)
